L-Isoleucine
Organism: Mus musculus

Receptors in cell-cell communication lists:
1. Slc43a1 (Large neutral amino acids transporter small subunit 3): listed by MEBOCOST; metabolite transporter; PMID 31997805
2. Slc43a2 (Large neutral amino acids transporter small subunit 4): listed by MEBOCOST; metabolite transporter